# Pluripotent stem cells
Organism: Homo sapiens
Source: Exocarta, tissue

Members (4):
- CD63, CD81, CD9, SDCBP